# References for The Bacterial Disease Resistance and Oomycete Disease Susceptibility Protein, PIMP1 (PIMP1) Family (TC 9.B.56)

Hong, J.K. and B.K. Hwang. (2009). The promoter of the pepper pathogen-induced membrane protein gene CaPIMP1 mediates environmental stress responses in plants. Planta 229: 249-259.
Hong, J.K., D.S. Choi, S.H. Kim, S.Y. Yi, Y.J. Kim, and B.K. Hwang. (2008). Distinct roles of the pepper pathogen-induced membrane protein gene CaPIMP1 in bacterial disease resistance and oomycete disease susceptibility. Planta 228: 485-497.